EC 2.4.1.253: baicalein 7-O-glucuronosyltransferase

Reaction catalysed:
- baicalein + UDP-alpha-D-glucuronate = baicalin + UDP
Other names: UBGAT
Comments:
- The enzyme is specific for UDP-D-glucuronate as a sugar donor and flavones with substitution ortho- to the 7-OH group such as baicalein (6-OH), scutellarein (6-OH) and wogonin (8-OMe).
Class: Transferases (EC 2.-.-.-) > Glycosyltransferases (EC 2.4.-.-) > Hexosyltransferases (EC 2.4.1.-)
Rhea reactions: baicalein + UDP-alpha-D-glucuronate = baicalin + UDP (RHEA:28314); scutellarein + UDP-alpha-D-glucuronate = scutellarin + UDP (RHEA:28318); wogonin + UDP-alpha-D-glucuronate = wogonin 7-O-beta-D-glucuronate + UDP (RHEA:28322)

Swiss-Prot proteins (1 in 1 organisms):
- Scutellaria baicalensis (Baical skullcap): UBGAT-I (Q76MR7)
